SAR1A (Homo sapiens): relations recorded in Comparative Toxicogenomics Database
Pathway Commons computed the links between genes from records about chemicals. Many just mean that two genes share a chemical or a treatment in the cited papers.

SAR1A has its expression controlled by INS [PMID 28628672].
SAR1A has its state changed by AQP7 [PMID 11972053, 32406909]; AQP9 [PMID 11972053, 19341753, 32406909]; AS3MT [PMID 28537708, 32406909]; CTSL [PMID 23968587, 32406909]; GSTO1 [PMID 16930657, 32406909]; PNP [PMID 12928150, 19248796, 32406909]; SLCO1B1 [PMID 16479312, 32406909].
SAR1A is affected by 2,2',4,4'-Tetrabromodiphenyl ether [PMID 31675489]; 2-methylcholine [PMID 21179406]; 3-isobutyl-1-methyl-7H-xanthine [PMID 28628672]; 4,4'-sulfonyldiphenol [PMID 34186270]; Aflatoxin B2 alpha [PMID 30157460]; Arsenic Trioxide [PMID 25419056]; Bisphenol B [PMID 34186270]; aflatoxin B1 [PMID 30157460]; arsenite(3-) [PMID 32406909]; benzo[a]pyrene [PMID 26238291]; bisphenol A [PMID 28628672, 34186270, 37567409]; bisphenol F [PMID 34186270]; copper(II) sulfate [PMID 19549813]; cyclosporin A [PMID 20106945]; dexamethasone [PMID 28628672]; dicrotophos [PMID 28302478]; dimethylarsinous acid [PMID 23487506]; disodium selenite [PMID 18175754]; indometacin [PMID 28628672]; ivermectin [PMID 32959892]; nickel atom [PMID 24768652]; nickel dichloride [PMID 17312168]; perfluorooctanoic acid [PMID 26879310]; piroxicam [PMID 21858171]; ribonucleotide.
SAR1A is affected by tert-butyl hydroperoxide [PMID 15336504]; valproic acid [PMID 23179753].
SAR1A is in a complex with G3BP1.